MNXR206783: reaction in the MetaNetX namespace

Reaction: CDP (MNXM1102191) + Reduced thioredoxin (MNXM1564115) = Oxidized thioredoxin (MNXM1564114) + dCDP (MNXM411) + H2O (WATER)
Not balanced or not checked.

The same reaction in each source database:
- VMH RNDR3: CDP + Reduced thioredoxin => Water + dCDP + Oxidized thioredoxin
